Type I collagen supramolecular assembly pathway
Reciprocal Interplay Between Fibrillar Collagens and Collagen-Binding Integrins: Implications in Cancer Progression and Metastasis. Isabelle Bourgot, et al. Front Oncol. 2020;10:1488. PMC7461916, F2

Type I collagen supramolecular assembly pathway. The standard fibrillar collagen molecule is characterized by N- and C-terminal propeptide sequences, which flank a series of Gly-X-Y repeats (where X and Y represent any amino acids but are frequently proline and hydroxyproline). These form the central triple helical structure of procollagen and collagen. Three precursor α-chains (two α1 and one α2) are co-translationally translocated into the endoplasmic reticulum lumen, where specific post-translational modifications occur. Three collagen α-chains associate specifically via their C-terminal domains to form heterotrimers. The helical collagens are trafficked via the Golgi network to the plasma membrane, and secreted into the extracellular space as precursor forms, called procollagens, with N- and C-terminal non-collagenous domains. These domains are removed by the action of specific proteases, and the collagens are assembled into dense fibrils with a characteristic D-periodicity of about 67 nm (A). The fibril is stabilized by covalent lysine- and hydroxylysine-derived crosslinks. In addition to fibrillar collagen, other collagens, such as type V and FACIT collagens, are incorporated into the fibril structure (B). Type V collagen is inserted between strands of the microfibril, and FACIT collagens cling to the surface of the microfibril and work to stabilize higher order structures. Adapted from ().
